Ox-Thioredoxin (cpd27735) in ModelSEED biochemistry

formula C10H13N4O4R4S2, charge 1; SMILES *[NH2+]C1CSSCC(C(*)=O)NC(=O)C(*)NC(=O)C(*)NC1=O

Synonyms: an oxidized thioredoxin; thioredoxin disulfide

MetaCyc Ox-Thioredoxin; BiGG trdox

Formed in:
- Arsenate + Red-Thioredoxin <=> Arsenite + Ox-Thioredoxin (rxn21091)
- Prostaglandin H2 + Red-Thioredoxin <=> PGF2a + Ox-Thioredoxin (rxn22405, EC 1.11.1.20)
- H2O2 + Red-Thioredoxin <=> 2 H2O + Ox-Thioredoxin (rxn26026, EC 1.11.1.16)
- Alkyl-Hydro-Peroxides + Red-Thioredoxin <=> H2O + Alcohols + Ox-Thioredoxin (rxn26351, EC 1.11.1.15)
- d-biotin d-sulfoxide + Red-Thioredoxin <=> H2O + BIOT + Ox-Thioredoxin (rxn26376, EC 1.-.-.-)
- H2S2O3 + Red-Thioredoxin <=> H+ + Sulfite + H2S + Ox-Thioredoxin (rxn26395, EC 2.8.1.-)
- NADP + Red-Thioredoxin <=> NADPH + H+ + Ox-Thioredoxin (rxn27318, EC 1.8.1.9)
- t-butyl hydroperoxide + Red-Thioredoxin <=> H2O + n-Butanol + Ox-Thioredoxin (rxn37576, EC 1.11.1.15)
- H+ + Arsenate + Red-Thioredoxin <=> H2O + Arsenite + Ox-Thioredoxin (rxn40605, EC 1.20.4.4)
- C15812 + Red-Thioredoxin <=> H2S + L-Cysteine-Desulfurases + Ox-Thioredoxin (rxn42982)
- D-cystine + Red-Thioredoxin <=> 2 D-Cysteine + Ox-Thioredoxin (rxn44631)
- Cystine + Red-Thioredoxin <=> 2 L-Cysteine + Ox-Thioredoxin (rxn45926)
- Vitamin K1 + Red-Thioredoxin <=> Phytonadiol + Ox-Thioredoxin (rxn46123, EC 1.1.4.-)
- Mercaptopyruvate + Red-Thioredoxin <=> Pyruvate + H+ + H2S + Ox-Thioredoxin (rxn47974, EC 2.8.1.2)
- S-Adenosyl-L-methionine + Red-Thioredoxin + a methylarsenite-[arsenite methyltransferase] <=> S-Adenosyl-homocysteine + Ox-Thioredoxin + a dimethylarsenite-[arsenite methyltransferase] (rxn57498)
- Red-Thioredoxin + prostaglandin H1 <=> Prostaglandin F1alpha + Ox-Thioredoxin (rxn57507)
- peroxiredoxin-(S-hydroxycysteine) + Red-Thioredoxin <=> H2O + L-Cysteine-Desulfurases + Ox-Thioredoxin (rxn57714)
- Red-Thioredoxin + prostaglandin H3 <=> Prostaglandin F3alpha + Ox-Thioredoxin (rxn57783)
- Red-Thioredoxin + a [2-Cys peroxiredoxin] with a disulfide bond <=> Ox-Thioredoxin + a [2-Cys peroxiredoxin] with reduced L-cysteine residues (rxn58056)
- S-Adenosyl-L-methionine + Red-Thioredoxin + a dimethylarsenite-[arsenite methyltransferase] <=> S-Adenosyl-homocysteine + Ox-Thioredoxin + trimethylarsine + an [arsenite methyltransferase] (rxn58063)
- S-Adenosyl-L-methionine + Red-Thioredoxin + an arsenite-[arsenite methyltransferase] <=> S-Adenosyl-homocysteine + Ox-Thioredoxin + a methylarsenite-[arsenite methyltransferase] (rxn58112)
- 3 S-Adenosyl-L-methionine + 3 Red-Thioredoxin + arsenic triglutathione <=> 3 S-Adenosyl-homocysteine + 3 GSH + 3 H+ + 3 Ox-Thioredoxin + trimethylarsine (rxn58276)
- 2 H2O + S-Adenosyl-L-methionine + Red-Thioredoxin + arsenic triglutathione <=> S-Adenosyl-homocysteine + 3 GSH + H+ + Methylarsonite + Ox-Thioredoxin (rxn58292)
- H2O + S-Adenosyl-L-methionine + Red-Thioredoxin + roxarsone (III)-glutathione complex <=> S-Adenosyl-homocysteine + 2 GSH + H+ + Ox-Thioredoxin + methylroxarsone (III) (rxn58320)
- H2O + S-Adenosyl-L-methionine + Red-Thioredoxin + HAPA (III)-glutathione complex <=> S-Adenosyl-homocysteine + 2 GSH + H+ + Ox-Thioredoxin + (3-amino-4-hydroxyphenyl)(methyl)arsinous acid (rxn58348)
- H2O + S-Adenosyl-L-methionine + Red-Thioredoxin + monomethylarsino-diglutathione <=> S-Adenosyl-homocysteine + 2 GSH + H+ + DMAIII + Ox-Thioredoxin (rxn58431)
- H2O + 2 S-Adenosyl-L-methionine + 2 Red-Thioredoxin + arsenic triglutathione <=> 2 S-Adenosyl-homocysteine + 3 GSH + 2 H+ + DMAIII + 2 Ox-Thioredoxin (rxn58444)
Consumed in:
- H2O + Deoxy-Ribonucleoside-Triphosphates + Ox-Thioredoxin <=> Red-Thioredoxin + Ribonucleoside-Triphosphates (rxn17147, EC 1.17.4.2)
- H2O + Methanamine + Acetylphosphate + Ox-Thioredoxin <=> Phosphate + H+ + Sarcosine + Red-Thioredoxin (rxn17219, EC 1.21.4.3)
- H2O + Acetylphosphate + (CH3)3N + Ox-Thioredoxin <=> Phosphate + H+ + BET + Red-Thioredoxin (rxn17220, EC 1.21.4.4)
- H2O + Ox-Thioredoxin + Protein-L-methionine <=> Protein-L-methionine-R-S-oxides + Red-Thioredoxin (rxn17270, EC 1.8.4.12)
- H2O + L-Methionine + Ox-Thioredoxin <=> L-Methionine (S)-S-oxide + Red-Thioredoxin (rxn17271, EC 1.8.4.11, 1.8.4.13)
- H2O + L-Methionine + Ox-Thioredoxin <=> L-Methionine (R)-S-oxide + Red-Thioredoxin (rxn17272, EC 1.8.4.14)
- Adenosine 3-5-bisphosphate + H+ + Sulfite + Ox-Thioredoxin <=> 3-phosphoadenylylsulfate + Red-Thioredoxin (rxn17275, EC 1.8.4.8)
- H2O + dADP + Ox-Thioredoxin <=> ADP + Red-Thioredoxin (rxn19077, EC 1.17.4.1)
- H2O + dCDP + Ox-Thioredoxin <=> CDP + Red-Thioredoxin (rxn19277, EC 1.17.4.1)
- H2O + dGDP + Ox-Thioredoxin <=> GDP + Red-Thioredoxin (rxn19771, EC 1.17.4.1)
- H2O + Deoxy-Ribonucleoside-Diphosphates + Ox-Thioredoxin <=> Red-Thioredoxin + Ribonucleoside-Diphosphates (rxn20781, EC 1.17.4.1)
- AMP + H+ + Sulfite + Ox-Thioredoxin <=> APS + Red-Thioredoxin (rxn22316, EC 1.8.4.10)
- NH3 + Acetylphosphate + Ox-Thioredoxin <=> Phosphate + Glycine + Red-Thioredoxin (rxn24309, EC 1.21.4.2)
- H2O + Ox-Thioredoxin + Protein-L-methionine <=> Protein-L-Methionine-S-Oxides + Red-Thioredoxin (rxn25060, EC 1.8.4.11)
- 2 H+ + Ox-Thioredoxin + 2 Reduced-ferredoxins <=> 2 Oxidized-ferredoxins + Red-Thioredoxin (rxn25944, EC 1.8.7.2)
- 2 H+ + 2 e- + Ox-Thioredoxin <=> Red-Thioredoxin (rxn27319)
- H2O + dUDP + Ox-Thioredoxin <=> UDP + Red-Thioredoxin (rxn27415, EC 1.17.4.1)
- Sulfite + Ox-Thioredoxin + PAP <=> 3-phosphoadenylylsulfate + 3 H+ + Red-Thioredoxin (rxn27490, EC 1.8.4.8)
- H2O + Ox-Thioredoxin + Protein-L-methionine <=> trdrd + Protein-L-Methionine-S-Oxides (rxn30966)
- H2O + L-Methionine + Ox-Thioredoxin <=> trdrd + L-Methionine Sulfoxide (rxn30967)
- H2O + dATP + Ox-Thioredoxin <=> ATP + Red-Thioredoxin (rxn39245)
- H2O + dGTP + Ox-Thioredoxin <=> GTP + Red-Thioredoxin (rxn39246)
- H2O + dCTP + Ox-Thioredoxin <=> CTP + Red-Thioredoxin (rxn39247)
- H2O + dUTP + Ox-Thioredoxin <=> UTP + Red-Thioredoxin (rxn39248)
- Donor-H2 + Ox-Thioredoxin <=> Acceptor + Red-Thioredoxin (rxn42568)
- H2O + Ox-Thioredoxin + Protein-L-methionine <=> Red-Thioredoxin + Protein-L-methionine-S-S-oxides (rxn45654, EC 1.8.4.11)
- H2O + Vitamin K1 + Ox-Thioredoxin <=> Vitamin K1 oxide + Red-Thioredoxin (rxn47631, EC 1.17.4.4)
- H2O + NH3 + Acetylphosphate + Ox-Thioredoxin <=> Phosphate + Glycine + H+ + Red-Thioredoxin (rxn47906, EC 1.21.4.2)
- Ox-Thioredoxin + a ResA protein with reduced cysteine residues <=> Red-Thioredoxin + a ResA protein with an internal disulfide bridge (rxn57339)
- Ox-Thioredoxin [inside] + a [reduced DsbD protein] [outside] <=> Red-Thioredoxin [inside] + an [oxidized DsbD protein] [outside] (rxn57347)